Nucleotide salvage pathway in an organism that the file does not name
Subsystem of OptFlux repository model iWV1314, a genome-scale metabolic model of an organism that the file does not name. It holds 67 reactions and 18 genes.

- ATP_C10H16N5O13P3 + dTMP_C10H15N2O8P <=> dTDP_C10H16N2O11P2 + ADP_C10H15N5O10P2 in the cytosol. Thymidylate kinase (EC 2.7.4.9), encoded by AO090102000555.
- ATP_C10H16N5O13P3 + dCMP_C9H14N3O7P <=> ADP_C10H15N5O10P2 + dCDP_C9H15N3O10P2 in the cytosol. Uridylate kinase (EC 2.7.4.14), encoded by AO090026000815.
- CMP_C9H14N3O8P + ATP_C10H16N5O13P3 <=> CDP_C9H15N3O11P2 + ADP_C10H15N5O10P2 in the cytosol. Uridylate kinase (EC 2.7.4.14), encoded by AO090026000815.
- UMP_C9H13N2O9P + ATP_C10H16N5O13P3 <=> UDP_C9H14N2O12P2 + ADP_C10H15N5O10P2 in the cytosol. Uridylate kinase (EC 2.7.4.14), encoded by AO090026000815.
- ADP_C10H15N5O10P2 + thioredoxin dithiol_C6H9NO2S2R2 => dADP_C10H15N5O9P2 + thioredoxin disulfide_C6H7NO2S2R2 in the cytosol. Ribonucleoside-diphosphate reductase (EC 1.17.4.1), encoded by AO090023000916.
- dAMP_C10H14N5O6P + ATP_C10H16N5O13P3 <=> dADP_C10H15N5O9P2 + ADP_C10H15N5O10P2 in the cytosol. Adenylate kinase (EC 2.7.4.11), encoded by AO090012001004.
- ATP_C10H16N5O13P3 + IDP_C10H14N4O11P2 <=> ITP_C10H15N4O14P3 + ADP_C10H15N5O10P2 in the cytosol. Nucleoside diphosphate kinase (EC 2.7.4.6), encoded by AO090102000558.
- AMP_C10H14N5O7P + ATP_C10H16N5O13P3 <=> 2 ADP_C10H15N5O10P2 in the cytosol. Adenylate kinase (EC 2.7.4.3), encoded by AO090012001004.
- dAMP_C10H14N5O6P + ATP_C10H16N5O13P3 <=> dADP_C10H15N5O9P2 + ADP_C10H15N5O10P2 in the cytosol. Adenylate kinase (EC 2.7.4.11), encoded by AO090005000758.
- dTDP_C10H16N2O11P2 + ATP_C10H16N5O13P3 <=> dTTP_C10H17N2O14P3 + ADP_C10H15N5O10P2 in the cytosol. Nucleoside diphosphate kinase (EC 2.7.4.6), encoded by AO090102000558.
- GDP_C10H15N5O11P2 + ATP_C10H16N5O13P3 <=> ADP_C10H15N5O10P2 + GTP_C10H16N5O14P3 in the cytosol. Nucleoside diphosphate kinase (EC 2.7.4.6), encoded by AO090102000558.
- dADP_C10H15N5O9P2 + ATP_C10H16N5O13P3 <=> dATP_C10H16N5O12P3 + ADP_C10H15N5O10P2 in the cytosol. Nucleoside diphosphate kinase (EC 2.7.4.6), encoded by AO090102000558.
- AMP_C10H14N5O7P + ATP_C10H16N5O13P3 <=> 2 ADP_C10H15N5O10P2 in the cytosol. Adenylate kinase (EC 2.7.4.3), encoded by AO090005000758.
- ATP_C10H16N5O13P3 + UDP_C9H14N2O12P2 <=> ADP_C10H15N5O10P2 + UTP_C9H15N2O15P3 in the cytosol. Nucleoside diphosphate kinase (EC 2.7.4.6), encoded by AO090102000558.
- AMP_C10H14N5O7P + ITP_C10H15N4O14P3 <=> ADP_C10H15N5O10P2 + IDP_C10H14N4O11P2 in the cytosol. Adenylate kinase (EC 2.7.4.3), encoded by AO090012001004.
- AMP_C10H14N5O7P + GTP_C10H16N5O14P3 <=> GDP_C10H15N5O11P2 + ADP_C10H15N5O10P2 in the cytosol. Adenylate kinase (EC 2.7.4.3), encoded by AO090012001004.
- ATP_C10H16N5O13P3 + dCDP_C9H15N3O10P2 <=> dCTP_C9H16N3O13P3 + ADP_C10H15N5O10P2 in the cytosol. Nucleoside diphosphate kinase (EC 2.7.4.6), encoded by AO090102000558.
- dUDP_C9H14N2O11P2 + ATP_C10H16N5O13P3 <=> dUTP_C9H15N2O14P3 + ADP_C10H15N5O10P2 in the cytosol. Nucleoside diphosphate kinase (EC 2.7.4.6), encoded by AO090102000558.
- ATP_C10H16N5O13P3 + dGDP_C10H15N5O10P2 <=> dGTP_C10H16N5O13P3 + ADP_C10H15N5O10P2 in the cytosol. Nucleoside diphosphate kinase (EC 2.7.4.6), encoded by AO090102000558.
- CDP_C9H15N3O11P2 + ATP_C10H16N5O13P3 <=> CTP_C9H16N3O14P3 + ADP_C10H15N5O10P2 in the cytosol. Nucleoside diphosphate kinase (EC 2.7.4.6), encoded by AO090102000558.
- AMP_C10H14N5O7P + ATP_C10H16N5O13P3 <=> 2 ADP_C10H15N5O10P2 in the cytosol. Adenylate kinase (EC 2.7.4.3), encoded by AO090012001004.
- CTP_C9H16N3O14P3 + thioredoxin dithiol_C6H9NO2S2R2 => dCTP_C9H16N3O13P3 + thioredoxin disulfide_C6H7NO2S2R2 in the cytosol. Ribonucleoside-triphosphate reductase (EC 1.17.4.2), encoded by AO090120000352.
- H2O_H2O + GDP_C10H15N5O11P2 => GMP_C10H14N5O8P + phosphate_H3O4P in the cytosol. Nucleoside diphosphatase (EC 3.6.1.6), encoded by AO090001000329.
- GMP_C10H14N5O8P => phosphate_H3O4P + guanosine_C10H13N5O5 in the cytosol. 5-nucleotidase (EC 3.1.3.5), encoded by AO090103000444.
- guanosine_C10H13N5O5 + ATP_C10H16N5O13P3 => GMP_C10H14N5O8P + ADP_C10H15N5O10P2 in the cytosol. Adenosine kinase (EC 2.7.1.73), encoded by AO090009000617.
- phosphate_H3O4P + guanosine_C10H13N5O5 <=> guanine_C5H5N5O + D-ribose 1-phosphate_C5H11O8P in the cytosol. S-methyl-5-thioadenosine phosphorylase (EC 2.4.2.1), encoded by AO090001000546.
- 5-phospho-alpha-D-ribose 1-diphosphate_C5H13O14P3 + guanine_C5H5N5O => GMP_C10H14N5O8P + diphosphate_H4O7P2 in the cytosol. Xanthine-guanine phosphoribosyltransferase (EC 2.4.2.8), encoded by AO090206000037.
- deoxyguanosine_C10H13N5O4 + phosphate_H3O4P <=> guanine_C5H5N5O + 2-deoxyribose 1-phosphate_C5H11O7P in the cytosol. S-methyl-5-thioadenosine phosphorylase (EC 2.4.2.1), encoded by AO090001000546.
- phosphate_H3O4P + deoxyadenosine_C10H13N5O3 <=> 2-deoxyribose 1-phosphate_C5H11O7P + adenine_C5H5N5 in the cytosol. S-methyl-5-thioadenosine phosphorylase (EC 2.4.2.1), encoded by AO090001000546.
- adenine_C5H5N5 => hypoxanthine_C5H4N4O + NH3_H3N in the cytosol. Adenosine deaminase (EC 3.5.4.2), encoded by AO090011000781.
- 5-phospho-alpha-D-ribose 1-diphosphate_C5H13O14P3 + hypoxanthine_C5H4N4O => IMP_C10H13N4O8P + diphosphate_H4O7P2 in the cytosol. Xanthine-guanine phosphoribosyltransferase (EC 2.4.2.8), encoded by AO090206000037.
- IMP_C10H13N4O8P => phosphate_H3O4P + inosine_C10H12N4O5 in the cytosol. 5-nucleotidase (EC 3.1.3.5), encoded by AO090103000444.
- ATP_C10H16N5O13P3 + inosine_C10H12N4O5 => IMP_C10H13N4O8P + ADP_C10H15N5O10P2 in the cytosol. Adenosine kinase (EC 2.7.1.73), encoded by AO090009000617.
- hypoxanthine_C5H4N4O + D-ribose 1-phosphate_C5H11O8P <=> phosphate_H3O4P + inosine_C10H12N4O5 in the cytosol. S-methyl-5-thioadenosine phosphorylase (EC 2.4.2.1), encoded by AO090001000546.
- D-ribose 1-phosphate_C5H11O8P + adenine_C5H5N5 <=> phosphate_H3O4P + adenosine_C10H13N5O4 in the cytosol. S-methyl-5-thioadenosine phosphorylase (EC 2.4.2.1), encoded by AO090001000546.
- ATP_C10H16N5O13P3 + adenosine_C10H13N5O4 => AMP_C10H14N5O7P + ADP_C10H15N5O10P2 in the cytosol. Adenosine kinase (EC 2.7.1.20), encoded by AO090009000617.
- AMP_C10H14N5O7P => phosphate_H3O4P + adenosine_C10H13N5O4 in the cytosol. 5-nucleotidase (EC 3.1.3.5), encoded by AO090103000444.
- adenosine_C10H13N5O4 => D-ribose_C5H10O5 + adenine_C5H5N5 in the cytosol. Purine nucleosidase (EC 3.2.2.1), encoded by AO090038000241.
- 5-phospho-alpha-D-ribose 1-diphosphate_C5H13O14P3 + adenine_C5H5N5 => AMP_C10H14N5O7P + diphosphate_H4O7P2 in the cytosol. Adenine phosphoribosyltransferase (EC 2.4.2.7), encoded by AO090038000610.
- adenosine_C10H13N5O4 => NH3_H3N + inosine_C10H12N4O5 in the cytosol. Adenosine deaminase (EC 3.5.4.4), encoded by AO090012000959.
- adenosine_C10H13N5O4 => NH3_H3N + inosine_C10H12N4O5 in the cytosol. Adenosine deaminase (EC 3.5.4.4), encoded by AO090012000559.
- adenosine_C10H13N5O4 => NH3_H3N + inosine_C10H12N4O5 in the cytosol. Adenosine deaminase (EC 3.5.4.4), encoded by AO090011000781.
- xanthine_C5H4N4O2 + D-ribose 1-phosphate_C5H11O8P <=> phosphate_H3O4P + xanthosine_C10H12N4O6 in the cytosol. S-methyl-5-thioadenosine phosphorylase (EC 2.4.2.1), encoded by AO090001000546.
- deoxyinosine_C10H12N4O4 + phosphate_H3O4P <=> hypoxanthine_C5H4N4O + 2-deoxyribose 1-phosphate_C5H11O7P in the cytosol. S-methyl-5-thioadenosine phosphorylase (EC 2.4.2.1), encoded by AO090001000546.
- guanosine_C10H13N5O5 => guanine_C5H5N5O + D-ribose_C5H10O5 in the cytosol. Purine nucleosidase (EC 3.2.2.1), encoded by AO090038000241.
- H2O_H2O + GDP_C10H15N5O11P2 => GMP_C10H14N5O8P + phosphate_H3O4P in the cytosol. Nucleoside diphosphatase (EC 3.6.1.6), encoded by AO090026000750.
- GDP_C10H15N5O11P2 + thioredoxin dithiol_C6H9NO2S2R2 => dGDP_C10H15N5O10P2 + thioredoxin disulfide_C6H7NO2S2R2 in the cytosol. Ribonucleoside-diphosphate reductase (EC 1.17.4.1), encoded by AO090023000916.
- UTP_C9H15N2O15P3 + thioredoxin dithiol_C6H9NO2S2R2 => dUTP_C9H15N2O14P3 + thioredoxin disulfide_C6H7NO2S2R2 in the cytosol. Ribonucleoside-triphosphate reductase (EC 1.17.4.2), encoded by AO090120000352.
- thioredoxin dithiol_C6H9NO2S2R2 + GTP_C10H16N5O14P3 => dGTP_C10H16N5O13P3 + thioredoxin disulfide_C6H7NO2S2R2 in the cytosol. Ribonucleoside-triphosphate reductase (EC 1.17.4.2), encoded by AO090120000352.
- H2O_H2O + UDP_C9H14N2O12P2 => phosphate_H3O4P + UMP_C9H13N2O9P in the cytosol. Nucleoside diphosphatase (EC 3.6.1.6), encoded by AO090001000329.
- UMP_C9H13N2O9P => phosphate_H3O4P + uridine_C9H12N2O6 in the cytosol. 5-nucleotidase (EC 3.1.3.5), encoded by AO090103000444.
- H2O_H2O + UDP_C9H14N2O12P2 => phosphate_H3O4P + UMP_C9H13N2O9P in the cytosol. Nucleoside diphosphatase (EC 3.6.1.6), encoded by AO090026000750.
- UDP_C9H14N2O12P2 + thioredoxin dithiol_C6H9NO2S2R2 => dUDP_C9H14N2O11P2 + thioredoxin disulfide_C6H7NO2S2R2 in the cytosol. Ribonucleoside-diphosphate reductase (EC 1.17.4.1), encoded by AO090023000916.
- CDP_C9H15N3O11P2 + thioredoxin dithiol_C6H9NO2S2R2 => thioredoxin disulfide_C6H7NO2S2R2 + dCDP_C9H15N3O10P2 in the cytosol. Ribonucleoside-diphosphate reductase (EC 1.17.4.1), encoded by AO090023000916.
- dCMP_C9H14N3O7P => phosphate_H3O4P + deoxycytidine_C9H13N3O4 in the cytosol. 5-nucleotidase (EC 3.1.3.5), encoded by AO090103000444.
- CMP_C9H14N3O8P => phosphate_H3O4P + cytidine_C9H13N3O5 in the cytosol. 5-nucleotidase (EC 3.1.3.5), encoded by AO090103000444.
- dUMP_C9H13N2O8P => deoxyuridine_C9H12N2O5 + phosphate_H3O4P in the cytosol. 5-nucleotidase (EC 3.1.3.5), encoded by AO090103000444.
- dTMP_C10H15N2O8P => thymidine_C10H14N2O5 + phosphate_H3O4P in the cytosol. 5-nucleotidase (EC 3.1.3.5), encoded by AO090103000444.
- dAMP_C10H14N5O6P => phosphate_H3O4P + deoxyadenosine_C10H13N5O3 in the cytosol. 5-nucleotidase (EC 3.1.3.5), encoded by AO090103000444.
- dGMP_C10H14N5O7P => deoxyguanosine_C10H13N5O4 + phosphate_H3O4P in the cytosol. 5-nucleotidase (EC 3.1.3.5), encoded by AO090103000444.
- CMP_C9H14N3O8P => D-ribose 5-phosphate_C5H11O8P + cytosine_C4H5N3O in the cytosol. Pyrimidine-5-nucleotide nucleosidase (EC 3.2.2.10), no gene assigned.
- ATP_C10H16N5O13P3 + thioredoxin dithiol_C6H9NO2S2R2 => dATP_C10H16N5O12P3 + thioredoxin disulfide_C6H7NO2S2R2 in the cytosol. Ribonucleoside-triphosphate reductase (EC 1.17.4.2), encoded by AO090120000352.
- ITP_C10H15N4O14P3 + AMP_C10H14N5O7P <=> ADP_C10H15N5O10P2 + IDP_C10H14N4O11P2 in the mitochondria. Adenylate kinase (EC 2.7.4.3), encoded by AO090005000758.
- GTP_C10H16N5O14P3 + AMP_C10H14N5O7P <=> ADP_C10H15N5O10P2 + GDP_C10H15N5O11P2 in the mitochondria. Adenylate kinase (EC 2.7.4.3), encoded by AO090005000758.
- ATP_C10H16N5O13P3 + AMP_C10H14N5O7P <=> 2 ADP_C10H15N5O10P2 in the mitochondria. Adenylate kinase (EC 2.7.4.3), encoded by AO090005000758.
- 5-phospho-alpha-D-ribose 1-diphosphate_C5H13O14P3 + xanthine_C5H4N4O2 => xanthosine 5'-phosphate_C10H13N4O9P + diphosphate_H4O7P2 in the cytosol. Xanthine-guanine phosphoribosyltransferase (EC 2.4.2.22), encoded by AO090206000037.
- xanthosine 5'-phosphate_C10H13N4O9P => phosphate_H3O4P + xanthosine_C10H12N4O6 in the cytosol. 5-nucleotidase (EC 3.1.3.5), encoded by AO090103000444.

Genes: AO090120000352, AO090001000329, AO090026000750, AO090102000555, AO090026000815, AO090103000444, AO090009000617, AO090206000037, AO090023000916, AO090012001004, AO090102000558, AO090005000758, AO090011000781, AO090001000546, AO090038000241, AO090012000959, AO090012000559, AO090038000610